Per1 (period circadian clock 1)
Mus musculus, PhosphoSitePlus regulatory sites

Protein type: Transcription factor
UniProt: O35973

Modified sites with a known effect (3):
- S661 phosphorylation: SSSYTASsASDDDKQ | function: intracellular localization | PMID 15148313
- S663 phosphorylation: SYTASSAsDDDKQRA | function: intracellular localization | PMID 15148313
- S714 phosphorylation: ALANKAEsVVSVTSQ | function: phosphorylation | note: implicated in regulation of phosphorylation of other CK1epsilon sites | PMID 16750171
